Automatic matches of the figure's words to Homo sapiens gene names (unchecked): UBR1, OFD1, ERG

Caption: The Sre1 regulatory pathway. (A) In wild-type yeast, when the Sre1–Scp1 complex senses low ergosterol, it is transported out of the ER and cleaved to form the active transcription factor Sre1N. Ofd1 regulates the quantity and activity of Sre1N in an oxygen-dependent manner. We modeled Ofd1 as having six states: unbound, bound to Sre1N, or bound to Nro1 at low oxygen or high oxygen. Each state of Ofd1 is degraded with the same rate coefficient (not shown). (B) In sre1N yeast, the subject of the model in this article, Sre1N protein is produced directly, bypassing the ergosterol-sensing step. Symbols used in the model equations are in parentheses below each chemical species.
Paper: Regulation of SREBP during hypoxia requires Ofd1-mediated control of both DNA bindingand degradation. Joshua R. Porter, et al. Mol Biol Cell. 2012 Sep 15;23(18):3764-3774. PMC3442422, FIGURE 1:
Pathway figure: The Sre1 regulatory pathway
